Organism: Cutibacterium acnes (Propionibacterium acnes)

Member: Beta-ketoacyl-[acyl-carrier-protein] synthase III, gene fabH, UniProt P0DW99, EC 2.3.1.180, 2.3.1.300
  butanoyl-CoA + malonyl-[ACP] + H(+) => 3-oxohexanoyl-[ACP] + CO2 + CoA [RHEA:42248] PMID:30587339
  2-methylpropanoyl-CoA + malonyl-[ACP] + H(+) => 4-methyl-3-oxopentanoyl-[ACP] + CO2 + CoA [RHEA:42268] PMID:30587339
  hexanoyl-CoA + malonyl-[ACP] + H(+) => 3-oxooctanoyl-[ACP] + CO2 + CoA [RHEA:42256] PMID:30587339
  octanoyl-CoA + malonyl-[ACP] + H(+) => 3-oxodecanoyl-[ACP] + CO2 + CoA [RHEA:42264] PMID:30587339
  malonyl-[ACP] + acetyl-CoA + H(+) => 3-oxobutanoyl-[ACP] + CO2 + CoA [RHEA:12080] PMID:30587339
  Location: Cytoplasm
  Evidence for the pathway: curator inference (PMID:30587339)

Pathway: fatty acid biosynthesis (lipid metabolism) in Cutibacterium acnes (Propionibacterium acnes).
